Organism: Shewanellaceae
Source: RegPrecise 3
Regulator type: Transcription factor
Regulation mode: repressor
Genomes: Shewanella oneidensis MR-1 (2 genes); Shewanella putrefaciens CN-32 (2 genes); Shewanella baltica OS155 (2 genes); Shewanella sp W3-18-1 (2 genes)
Most common sites: TTACTGTGTG-(11)-TTGCTGTGTG, TTACTGTGTG-(11)-TTGCTGTGTA

Regulated gene orthologs, most conserved first:
- SO0734 (Transcriptional regulator, PadR family): 4 of 4 genomes (SO_0734, Sputcn32_0690, Sbal_3696, Sputw3181_3480)
- SO0735 (hypothetical inner membrane protein): 4 of 4 genomes (SO_0735, Sputcn32_0691, Sbal_3695, Sputw3181_3479)

Regulog: SO0734 - Shewanellaceae
Regulator family: PadR
